Caption: Proposed schematic for the role of enhanced sympathetic nervous system in the regulation of renal SGLT2, MAP17 and PDZK1 expression/membrane trafficking in congestive heart failure (CHF). Activation of renal sympathetic nerves augments the release of norepinephrine (NE) which in turn enhances the expression/membrane trafficking of SGLT2, MAP17 and PDZK1 via activation of ERK/NF-KB pathway in CHF. Renal denervation (RDN) inhibits the release of NE by reducing the renal sympathetic nerve activity which in turn reduces the expression/membrane trafficking of SGLT2, MAP17 and PDZK1. Red arrows represent changes due to CHF and green arrows indicate changes after RDN. SGLT2=Sodium-glucose cotransporter-2; MAP17=Membrane-associated protein-17; PDZK1=PDZ domain containing-1); NHE3=Na+/H+ exchanger isoform 3; AR=Adrenergic Receptor; ERK=Extracellular signal-regulated kinase; NF-KB=Nuclear factor kappa B
Paper: Neural upregulation of SGLT2-MAP17-PDZK1 complex in kidneys of rats with heart failure. Tapan A. Patel, et al. Hypertension. 2026 Apr;83(4). PMC12930422, F6
Pathway figure: Proposed schematic for the role of enhanced sympathetic nervous system in the regulation of renal SGLT2, MAP17 and PDZK1 expression/membrane trafficking in congestive heart failure (CHF)
